Type: synthetic organic

Targets:
1. 5-HT1B receptor [HTR1B] (agonist, full agonist; pIC50 7.6; human; PMID 9303569)
2. 5-HT1D receptor [HTR1D] (agonist, full agonist; pIC50 7.7; human; PMID 9303569)

Ligand: CP-122288